MNXR196735: reaction in the MetaNetX namespace

Reaction: 3,5-dioxodecanoyl-CoA (MNXM1372597) = 4-hydroxy-6-pentylpyran-2-one (MNXM22179) + CoA (MNXM727276)
Mass and charge balanced.
Compounds:
- 3,5-dioxodecanoyl-CoA (MNXM1372597; metacycM:CPD-14687), C31H46N7O19P3S, charge -4, SMILES CCCCCC(=O)CC(=O)CC(=O)SCCNC(=O)CCNC(=O)[C@H](O)C(C)(C)COP(=O)([O-])OP(=O)([O-])OC[C@H]1O[C@@H](N2C=NC3=C2N=CN=C3N)[C@H](O)[C@@H]1OP(=O)([O-])[O-]
- 4-hydroxy-6-pentylpyran-2-one (MNXM22179; chebi:66958), C10H14O3, charge 0, SMILES CCCCCC1=CC(O)=CC(=O)O1
- CoA (MNXM727276; chebi:57287), C21H32N7O16P3S, charge -4, SMILES CC(C)(COP(=O)([O-])OP(=O)([O-])OC[C@H]1O[C@@H](N2C=NC3=C2N=CN=C3N)[C@H](O)[C@@H]1OP(=O)([O-])[O-])[C@@H](O)C(=O)NCCC(=O)NCCS
EC numbers: 4.4.1

The same reaction in each source database:
- MetaCyc RXN-13664: 3,5-dioxodecanoyl-CoA => triketide 2-pyrone + coenzyme A + H+
